Organism: Borrelia recurrentis (strain A1)

Member: Serine hydroxymethyltransferase, gene glyA (BRE_605), UniProt B5RPU9, EC 2.1.2.1
  (6R)-5,10-methylene-5,6,7,8-tetrahydrofolate + glycine + H2O = (6S)-5,6,7,8-tetrahydrofolate + L-serine [RHEA:15481]
  Cofactors: pyridoxal 5'-phosphate
  Location: Cytoplasm
  Evidence for the pathway: by sequence model

Pathway: tetrahydrofolate interconversion (one-carbon metabolism) in Borrelia recurrentis (strain A1).
